Receptor: MDGA1
Organism: Homo sapiens
Protein name: MAM domain-containing glycosylphosphatidylinositol anchor protein 1

Ligands in cell-cell communication lists:
- NLGN2 (Neuroligin-2): listed by CellTalkDB, NicheNet v2; PMID 28641112
- NLGN3 (Neuroligin-3): listed by Cellinker (via LIANA), NicheNet v2
- NLGN4X (Neuroligin-4, X-linked): listed by Cellinker (via LIANA), NicheNet v2